Olfr1331 (MGI:MGI:3031165)
GO-CAM causal activity model. Organism: Mus musculus.

Annotated activities:
- Or10ak9 acts causally upstream of or within G protein-coupled receptor signaling pathway [sequence alignment: PMID 14611657]
- Or10ak9 acts causally upstream of or within sensory perception of smell [sequence alignment: PMID 14611657]
- Or10ak9 has olfactory receptor activity [sequence alignment: PMID 14611657]
Other statements:
- Or10ak9 (located in membrane) [sequence alignment: PMID 14611657]